RHEA:62424: (E)-caffeoyl-CoA + H2O = 3-hydroxy-3-(3,4-dihydroxyphenyl)propanoyl-CoA

Left side:
- (E)-caffeoyl-CoA [trans-caffeoyl-CoA(4−)]: CHEBI:87136; formula C30H38N7O19P3S, charge -4; SMILES CC(C)(COP(=O)([O-])OP(=O)([O-])OC[C@H]1O[C@@H](n2cnc3c(N)ncnc32)[C@H](O)[C@@H]1OP(=O)([O-])[O-])[C@@H](O)C(=O)NCCC(=O)NCCSC(=O)/C=C/c1ccc(O)c(O)c1
- H2O [water]: CHEBI:15377; formula H2O, charge 0; SMILES O
Right side:
- 3-hydroxy-3-(3,4-dihydroxyphenyl)propanoyl-CoA [3-hydroxy-3-(3,4-dihydroxyphenyl)propanoyl-CoA(4−)]: CHEBI:145752; formula C30H40N7O20P3S, charge -4; SMILES CC(C)(COP(=O)([O-])OP(=O)([O-])OC[C@H]1O[C@@H](n2cnc3c(N)ncnc32)[C@H](O)[C@@H]1OP(=O)([O-])[O-])[C@@H](O)C(=O)NCCC(=O)NCCSC(=O)CC(O)c1ccc(O)c(O)c1
Reaction SMILES (left to right): CC(C)(COP(=O)([O-])OP(=O)([O-])OC[C@H]1O[C@@H](N2C=NC3=C2N=CN=C3N)[C@H](O)[C@@H]1OP(=O)([O-])[O-])[C@@H](O)C(=O)NCCC(=O)NCCSC(=O)/C=C/C1=CC(O)=C(O)C=C1.[H]O[H]>>CC(C)(COP(=O)([O-])OP(=O)([O-])OC[C@H]1O[C@@H](N2C=NC3=C2N=CN=C3N)[C@H](O)[C@@H]1OP(=O)([O-])[O-])[C@@H](O)C(=O)NCCC(=O)NCCSC(=O)CC(O)C1=CC(O)=C(O)C=C1
Status: approved, chemically balanced.
Cross-references: MetaCyc RXN-19743
Comment: RHEA:62424 part of RHEA:36307

Enzymes curated in Swiss-Prot (1 proteins, 1 organisms):
- Pseudomonas fluorescens: Hydroxycinnamoyl-CoA hydratase-lyase (O69762; experimental; PMID:10222033)

Literature: PMID:10222033, PMID:12534466, PMID:10543794, PMID:18479250, PMID:22328668, PMID:9461612, PMID:9579070
